KEGG pathway-based nucleotide metabolism in Lactobacillus isolated from Chinese sauerkraut
Lactic Acid Bacteria in Chinese Sauerkraut: Its Isolation and In Vitro Probiotic Properties. Ming-Yang Han, et al. Foods. 2025 Aug;14(15). PMC12346754, F5

KEGG pathway-based nucleotide metabolism in Lactobacillus isolated from Chinese sauerkraut. Red lines with bars indicate a potential missing reaction in all Lactobacillus species
